A biosynthetic gene cluster
Organism: Chaetomium globosum CBS 148.51 (NCBI taxon 306901)
Biosynthetic class: PKS
Locus: CH408033.1, positions 2447651-2507160
Annotation: completeness unknown, quality questionable.

Genes, in cluster order
- CHGG_07633 (EAQ86380.1): hypothetical protein. predicted role: biosynthetic, additional; domains DAO
- CHGG_07634 (EAQ86381.1): hypothetical protein. predicted role: transport
- CHGG_07635 (EAQ86382.1): hypothetical protein
- CHGG_07636 (EAQ86383.1): hypothetical protein
- CHGG_07637 (EAQ86384.1): hypothetical protein. predicted role: biosynthetic, additional; domains Transferase
- CHGG_07638 (EAQ86385.1): hypothetical protein. predicted role: biosynthetic; domain order PKS_KS(Iterative-KS) - PKS_AT - cMT - PKS_ER - PKS_KR - PKS_PP
- CHGG_07639 (EAQ86386.1): hypothetical protein
- CHGG_07640 (EAQ86387.1): hypothetical protein
- CHGG_07641 (EAQ86388.1): hypothetical protein. predicted role: biosynthetic, additional; domains Trp_halogenase
- CHGG_07642 (EAQ86389.1): hypothetical protein
- CHGG_07643 (EAQ86390.1): hypothetical protein. predicted role: transport
- CHGG_07644 (EAQ86391.1): hypothetical protein. predicted role: other
- CHGG_07645 (EAQ86392.1): hypothetical protein. predicted role: biosynthetic; domain order PKS_KS(Iterative-KS) - PKS_AT
- CHGG_07646 (EAQ86393.1): hypothetical protein. predicted role: biosynthetic, additional; domain order PP-binding - cMT
- CHGG_07647 (EAQ86394.1): hypothetical protein. predicted role: biosynthetic, additional; domain order TD
- CHGG_07648 (EAQ86395.1): hypothetical protein
- CHGG_07649 (EAQ86396.1): hypothetical protein. predicted role: biosynthetic, additional
- CHGG_07650 (EAQ86397.1): hypothetical protein

References: PMID 23072467

This cluster makes chaetoviridin E, 11-epichaetomugilin A (MIBiG BGC0001405).

Compounds
- chaetoviridin E: C23H25ClO6, 432.1340 Da; SMILES CC[C@@H](C)\C=C\C1=CC2=C(Cl)C(=O)[C@@]3(C)OC(=O)C(C(=O)[C@@H](C)[C@@H](C)O)=C3C2=CO1; database ids npatlas:NPA014614
- 11-epichaetomugilin A: C23H27ClO7, 450.1445 Da; SMILES [H][C@]12C(=O)O[C@H](C)[C@@H](C)[C@@]1(O)O[C@]1(C)C(=O)C(Cl)=C3C=C(OC=C3[C@]21[H])\C=C\[C@H](C)[C@@H](C)O; database ids npatlas:NPA09796